Causal activity model. Organism: Clostridium sporogenes ATCC 15579, Homo sapiens.

1. L-tryptophan decarboxylase activity, enabled by CLOSPO_02083 [direct assay: PMID 25263219]
   L-tryptophan zwitterion => tryptaminium [PMID 25263219]
   part of: L-tryptophan catabolic process [PMID 25263219]
2. G protein-coupled serotonin receptor activity, enabled by HTR4 [sequence similarity: GO_REF:0000024]
   occurs in: plasma membrane (part of colon epithelial cell) [GO_REF:0000024]
   part of: adenylate cyclase-activating serotonin receptor signaling pathway (part of secretion by tissue) [GO_REF:0000024]
   small-molecule activator (+): tryptaminium

Gene products: CLOSPO_02083, HTR4

Model: Gut Microbiota tryptophan metabolism: Regulation of colon transit by tryptamine (Human-Clostridium sporogenes)